OxyJet CPAP as an emergency non-invasive respiratory support device in low-resource setting hospitals
OxyJet CPAP: an electricity-free low-cost emergency respiratory support device. Md Kawsar Ahmed, et al. Biomed Eng Online. 2026;25(NA). PMC13069705, F1

The OxyJet CPAP as an emergency non-invasive respiratory support device in low-resource setting hospitals. a. The treatment pathways for severe pneumonia and/or hypoxemic patients. Black arrows show the conventional treatment pathway starting from low-flow oxygen in the ward to the ventilator in the ICU. The green arrows show an alternate treatment pathway using OxyJet CPAP as an emergency non-invasive respiratory support device while critical care is unavailable. b. A schematic diagram of the proposed OxyJet CPAP system showing its parts and components. c. Photograph of the exploded view of an OxyJet flow generator. d. Normalized computational fluid dynamics (CFD) result for the velocity distribution throughout the fluid domain of the OxyJet flow generator, shown in the cross-sectional profile
